steroid-24-oyl-CoA synthetase
KEGG ortholog K25775
Symbol: casG
EC: 6.2.1.-

Functional classification:
KEGG Orthology (KO) > Not Included in Pathway or Brite > Unclassified: metabolism > Enzymes with EC numbers

Cross-references:
COG: COG0318

References:
Casabon I et al. Actinobacterial acyl coenzyme A synthetases involved in steroid side-chain catabolism. J Bacteriol 196:579-87 (2014) doi:10.1128/JB.01012-13
Mohn WW et al. Gene cluster encoding cholate catabolism in Rhodococcus spp. J Bacteriol 194:6712-9 (2012) doi:10.1128/JB.01169-12
